Reaction: GDP + L-Galactose 1-phosphate <-> Phosphate + GDP-L-galactose (SABIO-RK)

Actinidia chinensis: GDP-L-galactose phosphorylase (EC 2.7.7.69). Source: The missing step of the L-galactose pathway of ascorbate biosynthesis in plants, an L-galactose guanyltransferase, increases leaf ascorbate content (PMID 17485667).
  GDP-L-galactose + Phosphate => L-Galactose 1-phosphate + GDP; tissue young fruit; recombinant; pH 8; Vmax 0.00012 ± 3e-05 mol s^-1 g^-1, concentration(Phosphate) 0 to 0.0045 M, Km(Phosphate) 0.0044 ± 0.002 M
Arabidopsis thaliana: GDP-L-galactose phosphorylase (EC 2.7.7.69).
  Phosphate + GDP-L-galactose => GDP + L-Galactose 1-phosphate; rate law Michaelis-Menten; recombinant; pH 7.5, 26 °C; kcat 64 ± 8 s^-1, Km(GDP-L-galactose) 1e-05 ± 1e-06 M, concentration(GDP-L-galactose) 3.4e-06 to 5.4e-05 M, kcat/Km(GDP-L-galactose) 6.3e+06 ± 9e+05 M^-1 s^-1, concentration(Phosphate) 0.005 M
  Phosphate + GDP-L-galactose => L-Galactose 1-phosphate + GDP; rate law Michaelis-Menten; recombinant; pH 7.5, 26 °C; concentration(GDP-L-galactose) 2.5e-06 to 5e-05 M, kcat 13 ± 2 s^-1, Km(GDP-L-galactose) 8.3e-06 ± 3.2e-06 M, kcat/Km(GDP-L-galactose) 1.6e+06 ± 3e+05 M^-1 s^-1
Arabidopsis thaliana: GDP-L-galactose phosphorylase (EC 2.7.7.69). Source: A second GDP-L-galactose phosphorylase in arabidopsis en route to vitamin C. Covalent intermediate and substrate requirements for the conserved reaction (PMID 18463094).
  Phosphate + GDP-L-galactose => GDP + L-Galactose 1-phosphate; rate law Michaelis-Menten; pH 7.5, 26 °C; Vmax 2.167e-08 ± 1.667e-09 mol s^-1 g^-1, concentration(Phosphate) 0 to 0.02 M, concentration(GDP-L-galactose) 2.5e-05 M, Km(Phosphate) 0.0011 ± 0.0003 M
Arabidopsis thaliana: GDP-L-galactose phosphorylase (EC 2.7.7.69), VTC2 (Q8RWE8). Source: Arabidopsis VTC2 encodes a GDP-L-galactose phosphorylase, the last unknown enzyme in the Smirnoff-Wheeler pathway to ascorbic acid in plants (PMID 17462988).
  GDP + L-Galactose 1-phosphate => GDP-L-galactose + Phosphate; rate law Michaelis-Menten; recombinant; pH 7.5, 26 °C; concentration(GDP) 0.005 M, concentration(L-Galactose 1-phosphate) 0.0025 to 0.04 M, kcat/Km(L-Galactose 1-phosphate) 133 ± 12 M^-1 s^-1, Km(L-Galactose 1-phosphate) 0.045 ± 0.007 M, kcat 6 ± 0.4 s^-1
Arabidopsis thaliana: GDP-L-galactose phosphorylase (EC 2.7.7.69), VTC2 (Q8RWE8). Source: Two genes in Arabidopsis thaliana encoding GDP-L-galactose phosphorylase are required for ascorbate biosynthesis and seedling viability (PMID 17877701).
  GDP-L-galactose + Phosphate => L-Galactose 1-phosphate + GDP; rate law Michaelis-Menten; recombinant; pH 6.9, 20 °C; concentration(GDP-L-galactose) 0.000125 M, Km(Phosphate) 0.000251 ± 2.5e-05 M, kcat 2.04 ± 0.2 s^-1, kcat/Km(Phosphate) 8110 M^-1 s^-1
  GDP-L-galactose + Phosphate => GDP + L-Galactose 1-phosphate; rate law Michaelis-Menten; recombinant; pH 6.9, 20 °C; concentration(GDP-L-galactose) 0.000125 M, Km(GDP-L-galactose) 0.00025 ± 2.2e-05 M, kcat 2.04 ± 0.2 s^-1, kcat/Km(GDP-L-galactose) 8160 M^-1 s^-1
  Phosphate + GDP-L-galactose => GDP + L-Galactose 1-phosphate
  Phosphate + GDP-L-galactose => L-Galactose 1-phosphate + GDP
Arabidopsis thaliana: GDP-L-galactose phosphorylase (EC 2.7.7.69), VTC2 (Q8RWE8). Source: A second GDP-L-galactose phosphorylase in arabidopsis en route to vitamin C. Covalent intermediate and substrate requirements for the conserved reaction (PMID 18463094).
  GDP-L-galactose + Phosphate => GDP + L-Galactose 1-phosphate; rate law Michaelis-Menten; recombinant; pH 7.5, 26 °C; Km(GDP-L-galactose) 7.9e-06 ± 1.1e-06 M, kcat 27 ± 5 s^-1, concentration(GDP-L-galactose) 2.5e-06 to 5e-05 M, kcat/Km(GDP-L-galactose) 3.4e+06 ± 1.1e+06 M^-1 s^-1
  GDP-L-galactose + Phosphate => GDP + L-Galactose 1-phosphate; rate law Michaelis-Menten; recombinant; pH 7.5, 26 °C; Km(Phosphate) 0.0024 ± 0.0001 M, concentration(GDP-L-galactose) 2.5e-05 M, concentration(Phosphate) 0.0001 to 0.005 M
  Phosphate + GDP-L-galactose => L-Galactose 1-phosphate + GDP; rate law Michaelis-Menten; recombinant; pH 7.5, 26 °C; concentration(Phosphate) 0 to 0.005 M, Vmax 0.0003167 mol s^-1 g^-1, Km(Phosphate) 0.0018 M, concentration(GDP-L-galactose) 2.5e-05 M
Arabidopsis thaliana: GDP-L-galactose phosphorylase (EC 2.7.7.69), VTC5 (Q9FLP9). Source: Two genes in Arabidopsis thaliana encoding GDP-L-galactose phosphorylase are required for ascorbate biosynthesis and seedling viability (PMID 17877701).
  GDP-L-galactose + Phosphate => GDP + L-Galactose 1-phosphate; rate law Michaelis-Menten; recombinant; pH 6.9, 20 °C; Km(Phosphate) 0.00013 ± 1.1e-05 M, kcat/Km(Phosphate) 2.055e+04 M^-1 s^-1, kcat 2.68 ± 0.18 s^-1, concentration(GDP-L-galactose) 0.000125 M
  Phosphate + GDP-L-galactose => L-Galactose 1-phosphate + GDP; rate law Michaelis-Menten; recombinant; pH 6.9, 20 °C; concentration(GDP-L-galactose) 0.000125 M, kcat 2.68 ± 0.18 s^-1, kcat/Km(GDP-L-galactose) 4020 M^-1 s^-1, Km(GDP-L-galactose) 0.000667 ± 7.5e-05 M
Arabidopsis thaliana: GDP-L-galactose phosphorylase (EC 2.7.7.69), VTC5 (Q9FLP9). Source: A second GDP-L-galactose phosphorylase in arabidopsis en route to vitamin C. Covalent intermediate and substrate requirements for the conserved reaction (PMID 18463094).
  GDP-L-galactose + Phosphate => GDP + L-Galactose 1-phosphate; rate law Michaelis-Menten; recombinant; pH 7.5, 26 °C; Km(Phosphate) 0.001 ± 0.0002 M, concentration(GDP-L-galactose) 2.5e-05 M, concentration(Phosphate) 0.0001 to 0.005 M
  L-Galactose 1-phosphate + GDP => Phosphate + GDP-L-galactose; rate law Michaelis-Menten; recombinant; pH 7.5, 26 °C; kcat 3.8 ± 0.5 s^-1, kcat/Km(L-Galactose 1-phosphate) 250 ± 20 M^-1 s^-1, concentration(L-Galactose 1-phosphate) 0.0025 to 0.04 M, Km(L-Galactose 1-phosphate) 0.016 ± 0.001 M, concentration(GDP) 0.005 M
  GDP-L-galactose + Phosphate => L-Galactose 1-phosphate + GDP; rate law Michaelis-Menten; recombinant; pH 7.5, 26 °C; Km(Phosphate) 0.00096 M, concentration(GDP-L-galactose) 2.5e-05 M, Vmax 0.00025 mol s^-1 g^-1, concentration(Phosphate) 0 to 0.005 M
Brassica rapa: GDP-L-galactose phosphorylase (EC 2.7.7.69). Source: A second GDP-L-galactose phosphorylase in arabidopsis en route to vitamin C. Covalent intermediate and substrate requirements for the conserved reaction (PMID 18463094).
  Phosphate + GDP-L-galactose => GDP + L-Galactose 1-phosphate; tissue leaf; rate law Michaelis-Menten; pH 7.5, 26 °C; Vmax 8e-08 ± 1.667e-09 mol s^-1 g^-1, concentration(GDP-L-galactose) 2.5e-05 M, concentration(Phosphate) 0 to 0.02 M, Km(Phosphate) 0.0014 ± 0.0002 M
Pisum sativum: GDP-L-galactose phosphorylase (EC 2.7.7.69). Source: Two genes in Arabidopsis thaliana encoding GDP-L-galactose phosphorylase are required for ascorbate biosynthesis and seedling viability (PMID 17877701).
  GDP-L-galactose + Phosphate => L-Galactose 1-phosphate + GDP; tissue embryo; rate law Michaelis-Menten; pH 7.5, 20 °C; concentration(GDP-L-galactose) 1e-05 to 0.001 M, Km(GDP-L-galactose) 1.8e-05 M, concentration(Phosphate) 0.005 M
  GDP-L-galactose + Phosphate => GDP + L-Galactose 1-phosphate; tissue embryo; rate law Michaelis-Menten; pH 7.5, 20 °C; Km(Phosphate) 0.00112 M, concentration(Phosphate) 1e-05 to 0.005 M, concentration(GDP-L-galactose) 0.000112 M